NFKBIA: innate immunity interactions
Curated in InnateDB. Organism: Homo sapiens.

ARRB1 interacts with NFKBIA (physical association). anti tag coimmunoprecipitation, epithelial cell, cervical cancer cell line, PMID 15173580; two hybrid, PMID 15125834; two hybrid, PMID 15173580
BTRC physically interacts with NFKBIA (physical interaction). anti tag coimmunoprecipitation, kidney cell line, PMID 11158290; anti tag coimmunoprecipitation, epithelial cell, cervical cancer cell line, PMID 10075690; two hybrid, PMID 10075690; enzymatic study, PMID 20353940; enzymatic study, PMID 19933270; pull down, PMID 19933270; pull down, PMID 9990853; coimmunoprecipitation, PMID 9990853; enzymatic study, PMID 11027288; unspecified method, PMID 9990852; pull down, PMID 9990852; enzymatic study, PMID 9990852; enzymatic study, PMID 24464578; enzymatic study, PMID 24912152; pull down, PMID 24912152
COMMD1 interacts with NFKBIA (physical association). coimmunoprecipitation, kidney cell line, PMID 14685242
CUL1 interacts with NFKBIA (physical association). coimmunoprecipitation, epithelial cell, cervical cancer cell line, PMID 10066435; anti tag coimmunoprecipitation, PMID 17914462; tandem affinity purification, PMID 14743216; affinity chromatography technology, PMID 11483504; affinity chromatography technology, PMID 10713156; affinity chromatography technology, PMID 10066435; affinity chromatography technology, PMID 11027288; affinity chromatography technology, PMID 22590978
Cleavage reaction involving NFKBIA and CASP3 (cleavage; CASP3 as enzyme, NFKBIA as enzyme target). cleavage reaction, PMID 9367996
Complex of 3 interactors (phosphorylation; CHUK as enzyme, NFKBIA as enzyme target). coimmunoprecipitation, T cell, T-lymphocyte cell line, PMID 12626540
Complex of 3 interactors (phosphorylation; CSNK2B as enzyme, NFKBIA as enzyme target). in-gel kinase assay, monocyte, histiocytic lymphoma cell, PMID 10764587
Complex of 3 interactors (phosphorylation; IKBKB as enzyme, NFKBIA as enzyme target). coimmunoprecipitation, kidney cell line, PMID 15024091
Complex of 3 interactors (phosphorylation; IKBKB as enzyme, NFKBIA as enzyme target, CHUK as enzyme). in-gel kinase assay, kidney cell line, PMID 16737960; in-gel kinase assay, B cell, B-lymphoma cell line, PMID 16023083
Complex of 3 interactors (physical association). 3d-structure, PMID 10906335
Complex of 3 interactors (physical association). affinity chromatography technology, kidney cell line, PMID 11850407
Complex of 3 interactors (physical association). chromatin immunoprecipitation assays, immature myeloid dendritic cell, peripheral blood mononuclear cell, PMID 12820969
Complex of 3 interactors (physical association). coimmunoprecipitation, kidney cell line, PMID 10713156
Complex of 4 interactors (physical association). affinity chromatography technology, kidney cell line, PMID 9990852
Complex of 4 interactors (physical association). anti tag coimmunoprecipitation, kidney cell line, PMID 9990853
Complex of 4 interactors (ubiquitination; CDC34 as enzyme, NFKBIA as enzyme target, BTRC as enzyme, UBA1 as enzyme). ubiquitination reaction, PMID 10437795
Complex of 4 interactors (ubiquitination; CDC34 as enzyme, RELA as enzyme target). ubiquitination reaction, PMID 10329681
Complex of 4 interactors (ubiquitination; NFKBIA as enzyme target, UBE2D2 as enzyme). ubiquitination reaction, PMID 10329681
Complex of 4 interactors (ubiquitination; UBE2D1 as enzyme, NFKBIA as enzyme target, BTRC as enzyme, UBA1 as enzyme). ubiquitination reaction, PMID 10437795
Complex of 4 interactors (ubiquitination; UBE2D3 as enzyme, RELA as enzyme target). ubiquitination reaction, PMID 10329681
Complex of 5 interactors (other modification; SUMO1 as enzyme, SAE1 as enzyme, UBA2 as enzyme, UBE2E3 as enzyme, NFKBIA as enzyme target). sumoylation reaction, fibroblast, kidney, PMID 10187858
Complex of 5 interactors (ubiquitination reaction; BTRC as enzyme, SKP1 as enzyme, CUL1 as enzyme, NFKBIA as enzyme target). enzymatic study, kidney cell line, PMID 10713156
FBXW11 physically interacts with NFKBIA (physical interaction). affinity chromatography technology, PMID 12165731; pull down, PMID 10230406; pull down, PMID 12165731; enzymatic study, PMID 24912152
KLF6 interacts with NFKBIA (physical association; NFKBIA dna). chromatin immunoprecipitation assay, epithelial cell, colorectal cancer cell line, PMID 24634218
NFKB1 interacts with NFKBIA (physical association). affinity chromatography technology, PMID 1340770; two hybrid, PMID 9315679; pull down, PMID 9738011; x-ray crystallography, PMID 9865693; x-ray crystallography, PMID 9865694; two hybrid, PMID 21988832; pull down, PMID 7891711; pull down, PMID 8887676; pull down, PMID 17003112; coimmunoprecipitation, PMID 9135156
NFKB1 interacts with NFKBIA (physical association). affinity chromatography technology, PMID 20980497; affinity chromatography technology, PMID 20237821; affinity chromatography technology, PMID 11313474; affinity chromatography technology, PMID 8631829; affinity chromatography technology, PMID 20558726; tandem affinity purification, PMID 14743216; anti bait coimmunoprecipitation, bronchial smooth muscle cell, bronchus, PMID 21719482; affinity chromatography technology, PMID 11020244; affinity chromatography technology, PMID 7739549; affinity chromatography technology, PMID 9572494; affinity chromatography technology, PMID 17003112; affinity chromatography technology, PMID 16210649
NFKBIA interacts with BTRC (physical association). affinity chromatography technology, PMID 11850407; anti tag coimmunoprecipitation, epithelial cell, cervical cancer cell line, PMID 10066435; affinity chromatography technology, PMID 9859996; affinity chromatography technology, PMID 10066435; affinity chromatography technology, PMID 10075690; affinity chromatography technology, PMID 20558726; affinity chromatography technology, PMID 22022389; affinity chromatography technology, PMID 19933270; affinity chromatography technology, PMID 20797629; affinity chromatography technology, PMID 10644755; affinity chromatography technology, PMID 9990853; coimmunoprecipitation, PMID 10644755; affinity chromatography technology, PMID 22388891; affinity chromatography technology, PMID 22590978; affinity chromatography technology, PMID 9990852; affinity chromatography technology, PMID 25190485
NFKBIA interacts with Btrc (physical association). affinity chromatography technology, PMID 9990853; anti tag coimmunoprecipitation, kidney cell line, PMID 9990853; affinity chromatography technology, PMID 9990852
NFKBIA interacts with CISH (physical association; NFKBIA dna, CISH rna). anti tag coimmunoprecipitation, epithelial cell, biliary epithelial cell, PMID 19596990
NFKBIA interacts with EP300 (physical association; NFKBIA dna). chromatin immunoprecipitation assays, T cell, T-lymphocyte cell line, PMID 15286281
NFKBIA interacts with FBXW11 (physical association). anti tag coimmunoprecipitation, epithelial cell, cervical cancer cell line, PMID 10066435; tandem affinity purification, PMID 14743216; affinity chromatography technology, PMID 10066435; affinity chromatography technology, PMID 10644755
NFKBIA interacts with HDAC1 (physical association). anti tag coimmunoprecipitation, kidney cell line, PMID 15536134; coimmunoprecipitation, kidney cell line, PMID 15536134; coimmunoprecipitation, PMID 12972430
NFKBIA interacts with HIST3H3 (physical association; NFKBIA dna). chromatin immunoprecipitation assay, epithelial cell, colorectal cancer cell line, PMID 20378831
NFKBIA interacts with HSPB1 (physical association; NFKBIA dna). coimmunoprecipitation, epithelial cell, liver cancer cell, PMID 19331697
NFKBIA interacts with IKBKAP (physical association). tandem affinity purification, PMID 14743216
NFKBIA interacts with JUN (physical association). chromatin immunoprecipitation assay, lymphoma cell line, PMID 12208876
NFKBIA interacts with NFKB1 (physical association). chromatin immunoprecipitation assays, monocyte, peripheral blood, PMID 19020113
NFKBIA interacts with PRKCZ (physical association). anti bait coimmunoprecipitation, epithelial cell, colorectal adenocarcinoma cell line, PMID 12893839
NFKBIA interacts with RELA (physical association). chromatin immunoprecipitation assays, monocyte, peripheral blood, PMID 19020113; chromatin immunoprecipitation assays, epithelial cell, breast adenocarcinoma cell line, PMID 16280327; chromatin immunoprecipitation assays, T cell, T-cell lymphoma cell, PMID 18045535; chromatin immunoprecipitation assay, T cell, T-lymphocyte cell line, PMID 21399639; chromatin immunoprecipitation assay, lymphoma cell line, PMID 12208876; chromatin immunoprecipitation assay, epithelial cell, colorectal cancer cell line, PMID 24634218
NFKBIA interacts with RELA (physical association; NFKBIA dna). chromatin immunoprecipitation assays, monocyte, peripheral blood, PMID 19020113; chromatin immunoprecipitation assays, epithelial cell, breast adenocarcinoma cell line, PMID 16280327; chromatin immunoprecipitation assays, T cell, T-cell lymphoma cell, PMID 18045535; chromatin immunoprecipitation assay, T cell, T-lymphocyte cell line, PMID 21399639; chromatin immunoprecipitation assay, lymphoma cell line, PMID 12208876; chromatin immunoprecipitation assay, epithelial cell, colorectal cancer cell line, PMID 24634218
NFKBIA interacts with RELB (physical association). chromatin immunoprecipitation assays, monocyte, peripheral blood, PMID 19020113
NFKBIA interacts with RPS3 (physical association). chromatin immunoprecipitation assays, T cell, T-cell lymphoma cell, PMID 18045535; chromatin immunoprecipitation assay, T cell, T-lymphocyte cell line, PMID 21399639
NFKBIA interacts with RPS3 (physical association). coimmunoprecipitation, T cell, T-cell lymphoma cell, PMID 18045535; anti bait coimmunoprecipitation, T cell, T-lymphocyte cell line, PMID 21399639; affinity chromatography technology, PMID 18045535; anti tag coimmunoprecipitation, PMID 24457201
NFKBIA interacts with RPS3 (physical association; NFKBIA dna). chromatin immunoprecipitation assays, T cell, T-cell lymphoma cell, PMID 18045535; chromatin immunoprecipitation assay, T cell, T-lymphocyte cell line, PMID 21399639
NFKBIA interacts with VDR (physical association; NFKBIA dna). chromatin immunoprecipitation assay, monocyte, peripheral blood, PMID 24185200
NFKBIA physically interacts with ARRB2 (physical interaction). anti tag coimmunoprecipitation, epithelial cell, cervical cancer cell line, PMID 15173580; two hybrid, PMID 15125834; pull down, PMID 15125834
NFKBIA physically interacts with CSNK2A1 (physical interaction). coimmunoprecipitation, monocyte, histiocytic lymphoma cell, PMID 10398585
NFKBIA physically interacts with DNAJA3 (physical interaction). coimmunoprecipitation, kidney cell line, PMID 15601829; pull down, PMID 15601829
NFKBIA physically interacts with HDAC2 (physical interaction). anti tag coimmunoprecipitation, kidney cell line, PMID 15536134
NFKBIA physically interacts with HDAC4 (physical interaction). anti tag coimmunoprecipitation, kidney cell line, PMID 15536134
NFKBIA physically interacts with HDAC5 (physical interaction). anti tag coimmunoprecipitation, kidney cell line, PMID 15536134; coimmunoprecipitation, kidney cell line, PMID 15536134
NFKBIA physically interacts with HSPB1 (physical interaction). coimmunoprecipitation, monocyte, histiocytic lymphoma cell, PMID 12897149
NFKBIA physically interacts with IKBKB (physical interaction). in-gel kinase assay, epithelial cell, cervical cancer cell line, PMID 12429743; surface plasmon resonance, PMID 10320352; tandem affinity purification, PMID 14743216; enzymatic study, PMID 12054687; pull down, PMID 9891086; enzymatic study, PMID 9346485; pull down, PMID 9751059; unspecified method, PMID 15084260; unspecified method, PMID 15808510; unspecified method, PMID 9346485; protein kinase assay, PMID 19196987; enzymatic study, PMID 9689078; enzymatic study, PMID 18981174; enzymatic study, PMID 16611882; enzymatic study, PMID 12411322; enzymatic study, PMID 11080499; enzymatic study, PMID 12943667; enzymatic study, PMID 20449947; enzymatic study, PMID 17079871; enzymatic study, PMID 12709429; enzymatic study, PMID 9721103; enzymatic study, PMID 9914500; enzymatic study, PMID 15125834; enzymatic study, PMID 22990857; enzymatic study, PMID 20434986; enzymatic study, PMID 17363905; enzymatic study, PMID 16319058; enzymatic study, PMID 16286467; protein kinase assay, PMID 21423167; enzymatic study, PMID 24611898; enzymatic study, PMID 24469399; enzymatic study, PMID 23816567; enzymatic study, PMID 24912152; enzymatic study, PMID 18519641
NFKBIA physically interacts with IKBKB (physical interaction; IKBKB as enzyme, NFKBIA as enzyme target). in-gel kinase assay, epithelial cell, cervical cancer cell line, PMID 12429743; surface plasmon resonance, PMID 10320352; tandem affinity purification, PMID 14743216; enzymatic study, PMID 12054687; pull down, PMID 9891086; enzymatic study, PMID 9346485; pull down, PMID 9751059; unspecified method, PMID 15084260; unspecified method, PMID 15808510; unspecified method, PMID 9346485; protein kinase assay, PMID 19196987; enzymatic study, PMID 9689078; enzymatic study, PMID 18981174; enzymatic study, PMID 16611882; enzymatic study, PMID 12411322; enzymatic study, PMID 11080499; enzymatic study, PMID 12943667; enzymatic study, PMID 20449947; enzymatic study, PMID 17079871; enzymatic study, PMID 12709429; enzymatic study, PMID 9721103; enzymatic study, PMID 9914500; enzymatic study, PMID 15125834; enzymatic study, PMID 22990857; enzymatic study, PMID 20434986; enzymatic study, PMID 17363905; enzymatic study, PMID 16319058; enzymatic study, PMID 16286467; protein kinase assay, PMID 21423167; enzymatic study, PMID 24611898; enzymatic study, PMID 24469399; enzymatic study, PMID 23816567; enzymatic study, PMID 24912152; enzymatic study, PMID 18519641
NFKBIA physically interacts with IRAK1 (physical interaction). chromatin immunoprecipitation assays, epithelial cell, breast adenocarcinoma cell line, PMID 18276832
NFKBIA physically interacts with MEFV (physical interaction). pull down, PMID 18577712; coimmunoprecipitation, mononuclear cell, peripheral blood mononuclear cell, PMID 18577712
NFKBIA physically interacts with NCOR1 (physical interaction). anti tag coimmunoprecipitation, kidney cell line, PMID 15536134
NFKBIA physically interacts with NCOR2 (physical interaction). anti tag coimmunoprecipitation, kidney cell line, PMID 12589049; anti tag coimmunoprecipitation, kidney cell line, PMID 15536134; coimmunoprecipitation, kidney cell line, PMID 15536134
NFKBIA physically interacts with NFKB1 (physical interaction). electrophoretic mobility supershift assay, T cell, T-lymphocyte cell line, PMID 8262046
NFKBIA physically interacts with PDE8A (physical interaction). anti tag coimmunoprecipitation, kidney cell line, PMID 15596729
NFKBIA physically interacts with PSMC5 (physical interaction). chromatin immunoprecipitation assays, kidney cell line, PMID 15226358
NFKBIA physically interacts with PTPN13 (physical interaction). gst pull down, kidney cell line, PMID 11106428; affinity chromatography technology, kidney cell line, PMID 11106428; pull down, PMID 9882613
NFKBIA physically interacts with REL (physical interaction). coimmunoprecipitation, T cell, peripheral blood mononuclear cell, PMID 8887627; coimmunoprecipitation, T cell, hybridoma cell line, PMID 16226509; anti tag coimmunoprecipitation, kidney cell line, PMID 16888014
NFKBIA physically interacts with REL (physical interaction). electrophoretic mobility supershift assay, T cell, T-lymphocyte cell line, PMID 8262046; chromatin immunoprecipitation assays, immature myeloid dendritic cell, peripheral blood mononuclear cell, PMID 12820969
NFKBIA physically interacts with RELA (physical interaction). chromatin immunoprecipitation assays, kidney cell line, PMID 15226358; chromatin immunoprecipitation assays, immature myeloid dendritic cell, peripheral blood mononuclear cell, PMID 12820969; chromatin immunoprecipitation assays, kidney cell line, PMID 18276832; chromatin immunoprecipitation assays, epithelial cell, cervical cancer cell line, PMID 15722553
NFKBIA physically interacts with RELA (physical interaction). coimmunoprecipitation, kidney cell line, PMID 14685242; affinity chromatography technology, PMID 1340770; affinity chromatography technology, fibroblast, kidney cell line, PMID 15657065; coimmunoprecipitation, B cell, B-lymphoma cell line, PMID 15671248; anti tag coimmunoprecipitation, kidney cell line, PMID 15226358; coimmunoprecipitation, B cell, B-lymphoma cell line, PMID 15845455; coimmunoprecipitation, epithelial cell, cervical cancer cell line, PMID 14690596; coimmunoprecipitation, T cell, T-lymphocyte cell line, PMID 8887627; coimmunoprecipitation, T cell, T-lymphocyte cell line, PMID 9135156; coimmunoprecipitation, T cell, hybridoma cell line, PMID 16226509; anti tag coimmunoprecipitation, T cell, T-lymphocyte cell line, PMID 15024091; unspecified method, PMID 9694722; pull down, PMID 9738011; pull down, PMID 9751059; pull down, PMID 8887633; pull down, PMID 12419806; pull down, PMID 11533489; enzymatic study, PMID 22081069; two hybrid, PMID 21988832; pull down, PMID 17003112; coimmunoprecipitation, PMID 16094386; coimmunoprecipitation, PMID 15125834
NFKBIA physically interacts with RELB (physical interaction). chromatin immunoprecipitation assays, immature myeloid dendritic cell, peripheral blood mononuclear cell, PMID 12820969
NFKBIA physically interacts with SRC (physical interaction; SRC as enzyme, NFKBIA as enzyme target). protein kinase assay, epithelial cell, kidney cell line, PMID 12429743
NFKBIA physically interacts with Src (physical interaction; Src as enzyme, NFKBIA as enzyme target). in-gel kinase assay, fibroblast, embryonic fibroblast cell line, PMID 12429743
NFKBIA physically interacts with YWHAH (physical interaction). gst pull down, kidney cell line, PMID 16931600
Phosphorylation of NFKBIA by Ikbkb (phosphorylation reaction; Ikbkb as enzyme, NFKBIA as enzyme target). protein kinase assay, embryonic fibroblast cell line, PMID 19150425
Phosphorylation of NFKBIA by Ikbkb (phosphorylation; Ikbkb as enzyme, NFKBIA as enzyme target). protein kinase assay, PMID 16291755; in-gel kinase assay, fibroblast, fibroblast cell line, PMID 16360644; in-gel kinase assay, kidney cell line, PMID 18617513
Phosphorylation of NFKBIA by Ikbkg (phosphorylation; Ikbkg as enzyme, NFKBIA as enzyme target). in-gel kinase assay, embryonic fibroblast cell line, PMID 11479302
Phosphorylation of NFKBIA by Chuk (phosphorylation; Chuk as enzyme, NFKBIA as enzyme target). in-gel kinase assay, fibroblast, fibroblast cell line, PMID 14526390; in-gel kinase assay, epithelial cell, intestine, PMID 16484540; in-gel kinase assay, epithelial cell, colonic epithelium, PMID 10593965
Phosphorylation of NFKBIA by IKBKB (phosphorylation reaction; IKBKB as enzyme, NFKBIA as enzyme target). protein kinase assay, PMID 21399639
Phosphorylation (phosphorylation; IKBKB as enzyme). in-gel kinase assay, PMID 11527961; in-gel kinase assay, PMID 11158290; in-gel kinase assay, PMID 15574499; in-gel kinase assay, PMID 10807933; in-gel kinase assay, epithelial cell, cervical cancer cell line, PMID 10085062; in-gel kinase assay, epithelial cell, prostate adenocarcinoma cell, PMID 15856023; in-gel kinase assay, PMID 10527519; in-gel kinase assay, kidney cell line, PMID 16737960; in-gel kinase assay, epithelial cell, pancreatic cancer cell line, PMID 11368781; in-gel kinase assay, squamous epithelial cell, neck squamous cell carcinoma cell line, PMID 16818647; in-gel kinase assay, gastric adenocarcinoma cell line, PMID 10889159; protein kinase assay, epithelial cell, ovary, PMID 9721103; in-gel kinase assay, PMID 16888014; protein kinase assay, PMID 22037600
Phosphorylation of NFKBIA by IKBKB (phosphorylation; IKBKB as enzyme, NFKBIA as enzyme target). in-gel kinase assay, PMID 11527961; in-gel kinase assay, PMID 11158290; in-gel kinase assay, PMID 15574499; in-gel kinase assay, PMID 10807933; in-gel kinase assay, epithelial cell, cervical cancer cell line, PMID 10085062; in-gel kinase assay, epithelial cell, prostate adenocarcinoma cell, PMID 15856023; in-gel kinase assay, PMID 10527519; in-gel kinase assay, kidney cell line, PMID 16737960; in-gel kinase assay, epithelial cell, pancreatic cancer cell line, PMID 11368781; in-gel kinase assay, squamous epithelial cell, neck squamous cell carcinoma cell line, PMID 16818647; in-gel kinase assay, gastric adenocarcinoma cell line, PMID 10889159; protein kinase assay, epithelial cell, ovary, PMID 9721103; in-gel kinase assay, PMID 16888014; protein kinase assay, PMID 22037600
Phosphorylation of NFKBIA by CHUK (phosphorylation; CHUK as enzyme, NFKBIA as enzyme target). protein kinase assay, PMID 10733566; in-gel kinase assay, epithelial cell, cervical cancer cell line, PMID 11527961; in-gel kinase assay, epithelial cell, cervical cancer cell line, PMID 9891086; in-gel kinase assay, epithelial cell, cervical cancer cell line, PMID 10469655; in-gel kinase assay, endothelial cell, umbilical vein endothelial cell line, PMID 12637324; in-gel kinase assay, epithelial cell, cervical cancer cell line, PMID 10085062; in-gel kinase assay, epithelial cell, prostate adenocarcinoma cell, PMID 15856023; in-gel kinase assay, PMID 10527519; in-gel kinase assay, kidney cell line, PMID 10074115; in-gel kinase assay, epithelial cell, bronchial epithelial cell line, PMID 15922746; in-gel kinase assay, kidney cell line, PMID 11809792; protein kinase assay, PMID 23602409
Phosphorylation of NFKBIA by PTPN13 (dephosphorylation; PTPN13 as enzyme, NFKBIA as enzyme target). dephosphorylation reaction, epithelial cell, colorectal adenocarcinoma cell line, PMID 11106428
Phosphorylation of NFKBIA by CSNK2A1 (phosphorylation; NFKBIA as enzyme target, CSNK2A1 as enzyme). in-gel kinase assay, monocyte, histiocytic lymphoma cell, PMID 10398585
Phosphorylation of NFKBIA by TBK1 (phosphorylation; TBK1 as enzyme, NFKBIA as enzyme target). protein kinase assay, epithelial cell, ovary, PMID 10783893
Phosphorylation (phosphorylation; IKBKE as enzyme, IKBKE as enzyme, NFKBIA as enzyme target). in-gel kinase assay, kidney cell line, PMID 10421793
Phosphorylation of NFKBIA by IKBKE (phosphorylation; IKBKE as enzyme, NFKBIA as enzyme target). in-gel kinase assay, PMID 16888014
Phosphorylation of NFKBIA by IKBKG (phosphorylation reaction; IKBKG as enzyme, NFKBIA as enzyme target). protein kinase assay, fibroblast, skin, PMID 24369075; protein kinase assay, PMID 16126728
Phosphorylation (phosphorylation; IKBKG as enzyme, IKBKG as enzyme, IKBKG as enzyme, NFKBIA as enzyme target). in-gel kinase assay, squamous epithelial cell, neck squamous cell carcinoma cell line, PMID 16818647; in-gel kinase assay, T cell, T-lymphocyte cell line, PMID 15870263; in-gel kinase assay, T cell, T-lymphocyte cell line, PMID 16603398
Phosphorylation (phosphorylation; IKBKG as enzyme, IKBKG as enzyme, IKBKG as phospho donor, NFKBIA as enzyme target). in-gel kinase assay, squamous epithelial cell, neck squamous cell carcinoma cell line, PMID 16818647; in-gel kinase assay, T cell, T-lymphocyte cell line, PMID 15870263; in-gel kinase assay, T cell, T-lymphocyte cell line, PMID 16603398
Phosphorylation (phosphorylation; IKBKG as enzyme, IKBKG as enzyme, NFKBIA as enzyme target). in-gel kinase assay, squamous epithelial cell, neck squamous cell carcinoma cell line, PMID 16818647; in-gel kinase assay, embryonic fibroblast cell line, PMID 18617513
Phosphorylation of NFKBIA by CSNK2B (phosphorylation; CSNK2B as enzyme, NFKBIA as enzyme target). in-gel kinase assay, PMID 10764587
RELA interacts with NFKBIA (physical association). coimmunoprecipitation, lymphocyte, peripheral blood, PMID 12927781; tandem affinity purification, PMID 14743216; coimmunoprecipitation, epithelial cell, prostate adenocarcinoma cell, PMID 16209943; affinity chromatography technology, PMID 20980497; affinity chromatography technology, PMID 16105840; affinity chromatography technology, PMID 7878004; affinity chromatography technology, PMID 19219072; affinity chromatography technology, PMID 11313474; affinity chromatography technology, PMID 8139561; affinity chromatography technology, PMID 7628694; affinity chromatography technology, PMID 8887633; affinity chromatography technology, PMID 11287411; affinity chromatography technology, PMID 8978697; affinity chromatography technology, PMID 20065107; affinity chromatography technology, PMID 11231305; affinity chromatography technology, PMID 22081069; affinity chromatography technology, PMID 20551178; affinity chromatography technology, PMID 20797629; affinity chromatography technology, PMID 10066434; affinity chromatography technology, PMID 22022389; affinity chromatography technology, PMID 9990853; anti bait coimmunoprecipitation, bronchial smooth muscle cell, bronchus, PMID 21719482; affinity chromatography technology, PMID 14690596; affinity chromatography technology, PMID 11020244; affinity chromatography technology, PMID 15799966; affinity chromatography technology, PMID 8657102; affinity chromatography technology, PMID 8887627; affinity chromatography technology, PMID 23563313; anti bait coimmunoprecipitation, PMID 23850221; affinity chromatography technology, PMID 7739549; affinity chromatography technology, PMID 9572494; affinity chromatography technology, PMID 17003112; affinity chromatography technology, PMID 24248593; anti bait coimmunoprecipitation, PMID 17301240
SKP1 interacts with NFKBIA (physical association). coimmunoprecipitation, epithelial cell, cervical cancer cell line, PMID 10066435; affinity chromatography technology, epithelial cell, cervical cancer cell line, PMID 9990852; affinity chromatography technology, PMID 10514433; affinity chromatography technology, PMID 10066435; affinity chromatography technology, PMID 22590978; tandem affinity purification, PMID 14743216
Ubiquitination reaction involving NFKBIA and BTRC (ubiquitination reaction; BTRC as enzyme, NFKBIA as enzyme target). enzymatic study, epithelial cell, cervical cancer cell line, PMID 10066435
Ubiquitination reaction involving NFKBIA and HNRNPU (ubiquitination reaction; HNRNPU as enzyme, NFKBIA as enzyme target). enzymatic study, epithelial cell, cervical cancer cell line, PMID 11850407